Tetrahydrofolate interconversion in Mycolicibacterium paratuberculosis (strain ATCC BAA-968 / K-10) (Mycobacterium paratuberculosis)

Class: One-carbon metabolism

Member: Bifunctional protein FolD, gene folD (MAP_3463c), UniProt Q73UA5, EC 1.5.1.5, 3.5.4.9
  (6R)-5,10-methylene-5,6,7,8-tetrahydrofolate + NADP(+) = (6R)-5,10-methenyltetrahydrofolate + NADPH [RHEA:22812]
  (6R)-5,10-methenyltetrahydrofolate + H2O = (6R)-10-formyltetrahydrofolate + H(+) [RHEA:23700]
  Evidence for the pathway: by sequence model
Member: Serine hydroxymethyltransferase, gene glyA (MAP_2699c), UniProt Q73WG1, EC 2.1.2.1
  (6R)-5,10-methylene-5,6,7,8-tetrahydrofolate + glycine + H2O = (6S)-5,6,7,8-tetrahydrofolate + L-serine [RHEA:15481]
  Cofactors: pyridoxal 5'-phosphate
  Location: Cytoplasm
  Evidence for the pathway: by sequence model
